Ortholog: exo-chitodextrinase (reducing end)
KEGG ortholog K29107
Symbol: CHA1
EC: 3.2.1.231

## Reactions catalysed
* Chitin + H2O <=> N-Acetyl-D-glucosamine + Chitin (R01206)

## Pathways
* Amino sugar and nucleotide sugar metabolism (map00520)
* Metabolic pathways (map01100)

## Functional classification
* Enzymes > 3. Hydrolases > 3.2  Glycosylases > 3.2.1  Glycosidases, i.e. enzymes that hydrolyse O- and S-glycosyl compounds > 3.2.1.231  exo-chitodextrinase (reducing end)

## Cross-references
* COG: COG3325
* CAZy: GH18

## References
* Ohnuma T et al. MoChia1 is a GH18 reducing-end GlcNAc-releasing chitin oligosaccharide hydrolase from the rice blast fungus Magnaporthe oryzae. J Biol Chem 302:111462 (2026) PMID:41999891
